Reaction: (2E,7Z,10Z,13Z,16Z)-docosapentaenoyl-CoA = 3,7,10,13,16-Docosapentenoyl Coenzyme A
Mass and charge balanced.
Compounds:
- (2E,7Z,10Z,13Z,16Z)-docosapentaenoyl-CoA (MNXM1103977; chebi:76416), C43H64N7O17P3S, charge -4, SMILES CCCCC/C=C\C/C=C\C/C=C\C/C=C\CCC/C=C/C(=O)SCCNC(=O)CCNC(=O)[C@H](O)C(C)(C)COP(=O)([O-])OP(=O)([O-])OC[C@H]1O[C@@H](N2C=NC3=C2N=CN=C3N)[C@H](O)[C@@H]1OP(=O)([O-])[O-]
- 3,7,10,13,16-Docosapentenoyl Coenzyme A (MNXM744423; biggM:3docopencoa), C43H64N7O17P3S, charge -4, SMILES CCCCC/C=C\C/C=C\C/C=C\C/C=C\CC/C=C\CC(=O)SCCNC(=O)CCNC(=O)[C@H](O)C(C)(C)COP(=O)([O-])OP(=O)([O-])OC[C@H]1O[C@@H](N2C=NC3=C2N=CN=C3N)[C@H](O)[C@@H]1OP(=O)([O-])[O-]

The same reaction in each source database:
- BiGG: 2,7,10,13,16-Docosapentenoyl Coenzyme A = 3,7,10,13,16-Docosapentenoyl Coenzyme A

Names: Isomerization (C22:5), Mitochondrial; Isomerization (C22:5), Peroxisomal

Source identifiers: BiGG FAOXC225m, BiGG FAOXC225x
MetaNetX MNXR157390
